Pathway: glycolysis
Organism: Treponema pallidum (strain DSM 117211 / Nichols)

Class: Carbohydrate degradation

Sub-pathway: D-glyceraldehyde 3-phosphate and glycerone phosphate from D-glucose
Step 2 of 4: Glucose-6-phosphate isomerase, gene pgi (TP_0475), UniProt O83488, EC 5.3.1.9
  alpha-D-glucose 6-phosphate = beta-D-fructose 6-phosphate [RHEA:11816]
  Location: Cytoplasm
  Function: Catalyzes the reversible isomerization of glucose-6-phosphate to fructose-6-phosphate.
  Evidence for the pathway: by sequence model
Step 3 of 4: ATP-dependent 6-phosphofructokinase, gene pfkA (TP_0108), UniProt O83146, EC 2.7.1.11
  beta-D-fructose 6-phosphate + ATP = beta-D-fructose 1,6-bisphosphate + ADP + H(+) [RHEA:16109]
  Cofactors: Mg(2+)
  Location: Cytoplasm
  Function: Catalyzes the phosphorylation of D-fructose 6-phosphate to fructose 1,6-bisphosphate by ATP, the first committing step of glycolysis.
  Evidence for the pathway: by sequence model
Step 3 of 4: Pyrophosphate--fructose 6-phosphate 1-phosphotransferase, gene pfp (TP_0542), UniProt O83553, EC 2.7.1.90
  beta-D-fructose 6-phosphate + diphosphate = beta-D-fructose 1,6-bisphosphate + phosphate + H(+) [RHEA:13613] PMID:11164318
  Cofactors: Mg(2+)
  Regulation: Non-allosteric.
  Location: Cytoplasm
  Function: Catalyzes the phosphorylation of D-fructose 6-phosphate, the first committing step of glycolysis. Uses inorganic phosphate (PPi) as phosphoryl donor instead of ATP like common ATP-dependent phosphofructokinases (ATP-PFKs), which renders the reaction reversible, and can thus function both in glycolysis and gluconeogenesis. Consistently, PPi-PFK can replace the enzymes of both the forward (ATP-PFK) and reverse (fructose-bisphosphatase (FBPase)) reactions.
  Evidence for the pathway: by sequence model
Step 4 of 4: Fructose-bisphosphate aldolase, gene fba (TP_0662), UniProt O83668, EC 4.1.2.13
  beta-D-fructose 1,6-bisphosphate = D-glyceraldehyde 3-phosphate + dihydroxyacetone phosphate [RHEA:14729]
  Cofactors: Zn(2+)
  Function: Catalyzes the aldol condensation of dihydroxyacetone phosphate (DHAP or glycerone-phosphate) with glyceraldehyde 3-phosphate (G3P) to form fructose 1,6-bisphosphate (FBP) in gluconeogenesis and the reverse reaction in glycolysis.

Sub-pathway: D-glyceraldehyde 3-phosphate from glycerone phosphate
Step 1 of 1: Triosephosphate isomerase, gene tpiA (TP_0537), UniProt O83548, EC 5.3.1.1
  D-glyceraldehyde 3-phosphate = dihydroxyacetone phosphate [RHEA:18585]
  Location: Cytoplasm
  Function: Involved in the gluconeogenesis. Catalyzes stereospecifically the conversion of dihydroxyacetone phosphate (DHAP) to D-glyceraldehyde-3-phosphate (G3P).
  Evidence for the pathway: by sequence model

Sub-pathway: pyruvate from D-glyceraldehyde 3-phosphate
Step 1 of 5: Glyceraldehyde-3-phosphate dehydrogenase, gene gap (TP_0844), UniProt O83816, EC 1.2.1.12
  D-glyceraldehyde 3-phosphate + phosphate + NAD(+) = (2R)-3-phospho-glyceroyl phosphate + NADH + H(+) [RHEA:10300]
  Location: Cytoplasm
  Evidence for the pathway: curator inference
Step 2 of 5: Phosphoglycerate kinase, gene pgk (TP_0538), UniProt O83549, EC 2.7.2.3
  (2R)-3-phosphoglycerate + ATP = (2R)-3-phospho-glyceroyl phosphate + ADP [RHEA:14801]
  Location: Cytoplasm
Step 3 of 5: 2,3-bisphosphoglycerate-dependent phosphoglycerate mutase, gene gpmA (TP_0168), UniProt P96121, EC 5.4.2.11
  (2R)-2-phosphoglycerate = (2R)-3-phosphoglycerate [RHEA:15901]
  Function: Catalyzes the interconversion of 2-phosphoglycerate and 3-phosphoglycerate.
  Evidence for the pathway: by sequence model
Step 4 of 5: Enolase, gene eno (TP_0817), UniProt P74934, EC 4.2.1.11
  (2R)-2-phosphoglycerate = phosphoenolpyruvate + H2O [RHEA:10164]
  Cofactors: Mg(2+)
  Location: Cytoplasm. Secreted. Cell surface
  Evidence for the pathway: by sequence model
